Ketosteroid (cpd12879) in ModelSEED biochemistry

KEGG C06479

Consumed in:
- NADPH + O2 + H+ + Ketosteroid <=> H2O + NADP + Steroid ester (rxn07202, EC 1.14.13.54)
- NADPH + O2 + H+ + Ketosteroid <=> H2O + NADP + Steroid lactone (rxn07203, EC 1.14.13.54)